Integration of the Metabolomic and Transcriptome Analysis Reveals the Remarkable Compounds of G. bicolor Young and Mature Leaves under Different Iron Nutrient Conditions
Integration of the Metabolomic and Transcriptome Analysis Reveals the Remarkable Compounds of G. bicolor Young and Mature Leaves under Different Iron Nutrient Conditions. Zhe Feng, et al. Int J Mol Sci. 2022 Feb;23(3):1160. PMC8835294, F4

The carbon metabolism pathway shows the changes in Gynura bicolor leaves in response to Fe deficiency. Heatmaps show the different accumulations of metabolites. (LoF, the old leaves of the control group; LoN, the old leaves of the test group; LnF, the new leaves of the control group; LnN, the new leaves of the test group.).
